TRNA modification in Pseudomonas putida (strain GB-1)

Class: tRNA modification

Member: tRNA-cytidine(32) 2-sulfurtransferase, gene ttcA (PputGB1_1243), UniProt B0KT32, EC 2.8.1.-
  cytidine(32) in tRNA + S-sulfanyl-L-cysteinyl-[cysteine desulfurase] + AH2 + ATP => 2-thiocytidine(32) in tRNA + L-cysteinyl-[cysteine desulfurase] + A + AMP + diphosphate + H(+) [RHEA:57048]
  Cofactors: Mg(2+), [4Fe-4S] cluster
  Location: Cytoplasm
  Function: Catalyzes the ATP-dependent 2-thiolation of cytidine in position 32 of tRNA, to form 2-thiocytidine (s(2)C32). The sulfur atoms are provided by the cysteine/cysteine desulfurase (IscS) system.
  Evidence for the pathway: by sequence model
